Causal activity model. Organism: Danio rerio.

1. activity of rttn [mutant phenotype: PMID 36970983]
   is causally upstream of or within heart development [mutant phenotype: PMID 36970983]

2. activity of rttn [mutant phenotype: PMID 36970983]
   is causally upstream of or within regulation of sarcomere organization [mutant phenotype: PMID 36970983]
Other statements:
- heart development
- molecular_function
- regulation of sarcomere organization
- rttn

Gene products: rttn

Model: Regulation of sarcomere organization enabled by rttn Drer